Tricarboxylic acid cycle in Brucella anthropi (strain ATCC 49188 / DSM 6882 / CCUG 24695 / JCM 21032 / LMG 3331 / NBRC 15819 / NCTC 12168 / Alc 37) (Ochrobactrum anthropi)

Class: Carbohydrate metabolism

Sub-pathway: succinate from succinyl-CoA (ligase route)
Step 1 of 1: Succinate--CoA ligase [ADP-forming] subunit beta, gene sucC (Oant_0931), UniProt A6WXE8, EC 6.2.1.5
  succinyl-CoA + ADP + phosphate => succinate + ATP + CoA [RHEA:17661]
  succinyl-CoA + GDP + phosphate => GTP + succinate + CoA [RHEA:22120]
  Cofactors: Mg(2+)
  Function: Succinyl-CoA synthetase functions in the citric acid cycle (TCA), coupling the hydrolysis of succinyl-CoA to the synthesis of either ATP or GTP and thus represents the only step of substrate-level phosphorylation in the TCA. The beta subunit provides nucleotide specificity of the enzyme and binds the substrate succinate, while the binding sites for coenzyme A and phosphate are found in the alpha subunit.
  Evidence for the pathway: by sequence model
